Pathway: L-leucine biosynthesis
Organism: Escherichia coli O6:K15:H31 (strain 536 / UPEC)

Class: Amino-acid biosynthesis

Sub-pathway: L-leucine from 3-methyl-2-oxobutanoate
Step 1 of 4: 2-isopropylmalate synthase, gene leuA (ECP_0076), UniProt Q0TLR5, EC 2.3.3.13
  3-methyl-2-oxobutanoate + acetyl-CoA + H2O = (2S)-2-isopropylmalate + CoA + H(+) [RHEA:21524]
  Cofactors: Mn(2+)
  Location: Cytoplasm
  Evidence for the pathway: by sequence model
Step 2 of 4: 3-isopropylmalate dehydratase large subunit, gene leuC (ECP_0074), UniProt Q0TLR7, EC 4.2.1.33
  (2R,3S)-3-isopropylmalate = (2S)-2-isopropylmalate [RHEA:32287]
  Cofactors: [4Fe-4S] cluster
  Evidence for the pathway: by sequence model
Step 2 of 4: 3-isopropylmalate dehydratase small subunit, gene leuD (ECP_0073), UniProt Q0TLR8, EC 4.2.1.33
  (2R,3S)-3-isopropylmalate = (2S)-2-isopropylmalate [RHEA:32287]
  Function: Catalyzes the isomerization between 2-isopropylmalate and 3-isopropylmalate, via the formation of 2-isopropylmaleate.
  Evidence for the pathway: by sequence model
